Integration of publicly available resources as a foundation for InnateDB
InnateDB: facilitating systems-level analyses of the mammalian innate immune response. David J Lynn, et al. Mol Syst Biol. 2008;4:218-218. PMC2564732, F1

Integration of publicly available resources as a foundation for InnateDB. More than 100 000 interactions were integrated into InnateDB from the Molecular Interaction (MINT) database (); the IntAct database (); the Database of Interacting Proteins (DIP) (); the General Repository for Interaction Datasets (BioGRID) () and the Biomolecular Interaction Network Database (BIND) (). Cross-references to more than 2500 pathways from the Kyoto Encyclopedia of Genes and Genomes (KEGG) pathway database (), the NCI-Nature Pathway Interaction Database (PID) (http://pid.nci.nih.gov), Integrating Network Objects with Hierarchies (INOH) pathway database (http://www.inoh.org/), NetPath (http://www.netpath.org) and the Reactome database () were also incorporated. Up-to-date versions of Ensembl (www.ensembl.org) provide details of human and mouse genes, transcripts and proteins along with rich protein and gene annotation from the Universal Protein Resource (UniProt) (), Gene Ontology () and Entrez Gene (http://www.ncbi.nlm.nih.gov/).
